2,4-Dioxotetrahydropyrimidine D-ribonucleotide (cpd02825) in ModelSEED biochemistry

formula C9H13N2O9P, charge -2, mass 325.0; SMILES O=C1CCN([C@@H]2O[C@H](COP(=O)([O-])[O-])[C@@H](O)[C@H]2O)C(=O)N1; InChIKey NBWDKGJHOHJBRJ-XVFCMESISA-L

Synonyms: 5,6-dihydrouridine 5'-monophosphate; a 2,4-dioxotetrahydropyrimidine D-ribonucleotide

KEGG C04639; MetaCyc A-24-DIOXOTETRAHYDROPYRIMIDINE-D-RIBONU; ChEBI 142106

Consumed in:
- PPi + 2,4-Dioxotetrahydropyrimidine D-ribonucleotide <=> PRPP + 2,4-Dioxotetrahydropyrimidine (rxn03019, EC 2.4.2.20)
- PPi + 2,4-Dioxotetrahydropyrimidine D-ribonucleotide <=> PRPP + Hydrouracil (rxn14288, EC 2.4.2.20)